Reaction: L-alanine [side 1] + Na(+) [side 1] = L-alanine [side 2] + Na(+) [side 2]
Mass and charge balanced. Transport between compartments.
Compounds:
- L-alanine (MNXM1105732; chebi:57972), C3H7NO2, charge 0, SMILES C[C@H]([NH3+])C(=O)[O-]
- Na(+) (MNXM27; chebi:29101), Na, charge 1, SMILES [Na+]

The same reaction in each source database:
- BiGG: L-Alanine [cytosol] + Sodium [cytosol] = Sodium [chloroplast] + L-Alanine [chloroplast]
- BiGG: L-Alanine [mitochondrion] + Sodium [mitochondrion] = L-Alanine [cytosol] + Sodium [cytosol]
- BiGG: L-Alanine [peroxisome] + Sodium [peroxisome] = L-Alanine [cytosol] + Sodium [cytosol]
- BiGG: L-Alanine [cytosol] + Sodium [cytosol] = L-Alanine [extracellular] + Sodium [extracellular]
- BiGG: L-Alanine [cytosol] + Sodium [cytosol] = L-Alanine [periplasm] + Sodium [periplasm]
- MetaCyc: Na+ [outside] + L-alanine [outside] <=> Na+ [inside] + L-alanine [inside]
- Rhea: L-alanine(in) + Na(+)(in) = L-alanine(out) + Na(+)(out)
- ModelSEED: L-Alanine [outside] + Na+ [outside] = L-Alanine [inside] + Na+ [inside]
- ModelSEED: L-Alanine [inside] + Na+ [inside] = L-Alanine [outside] + Na+ [outside]
- VMH: Sodium [extracellular] + L-alanine [extracellular] => Sodium [cytosol] + L-alanine [cytosol]
- VMH: L-alanine [periplasm] + Sodium [periplasm] => L-alanine [cytosol] + Sodium [cytosol]
- VMH: L-alanine [extracellular] + Sodium [extracellular] => L-alanine [cytosol] + Sodium [cytosol]

Names: Alanine:Na+ symporter, chloroplast; Neutral amino acid transporter (ala-L), mitochondrial; Neutral amino acid transporter (ala-L), glyoxysomal; Alanine-Sodium symporter; L-alanine transport in via sodium symport (periplasm); L-alanine:Na+ symport; ALAt4r; Alanine-Sodiumsymporter; L-alanine transport in via sodium symport; Neutral amino acid transporter (ala-L); Sodium-alaninie symporter; TRANS-RXN-125.cp; transport of l-alanine (secondary symport); R_ALANA1tx; R_ALANA1tm

Source identifiers: BiGG ALANA1t_h, BiGG ALANA1tm, BiGG ALANA1tx, BiGG ALAt4, BiGG ALAt4pp, MetaCyc TRANS-RXN-125, Rhea 29283, ModelSEED rxn05215, ModelSEED rxn08102, ModelSEED rxn34464, ModelSEED rxn34485, VMH ALAt4, VMH ALAt4pp, VMH ALAt4r, VMH ALAt4rpp
MetaNetX MNXR95692
